MNXR142850: 6 Phospho D gluconate exchange

Reaction: 6-phospho-D-gluconate [side 1] = 6-phospho-D-gluconate [side 2]
Mass and charge balanced. Transport between compartments.

The same reaction in each source database:
- BiGG EX_6pgc_e (6 Phospho D gluconate exchange): 6-Phospho-D-gluconate [model boundary] = 6-Phospho-D-gluconate [extracellular]
- BiGG HMR_3953 (HMR 3953): 6-Phospho-D-gluconate [endoplasmic reticulum] = 6-Phospho-D-gluconate [cytosol]
- ModelSEED rxn32772 (TR_met481_c_x): 6-Phospho-D-gluconate [inside] = 6-Phospho-D-gluconate [outside]
- ModelSEED rxn32773 (TR_met481_c_p): 6-Phospho-D-gluconate [inside] = 6-Phospho-D-gluconate [outside]
- ModelSEED rxn32774 (TR_met481_c_m): 6-Phospho-D-gluconate [inside] = 6-Phospho-D-gluconate [outside]
- VMH HMR_3953: 6-Phospho-D-gluconate [cytosol] => 6-Phospho-D-gluconate [endoplasmic reticulum]
